The key pathways commonly enriched in the DEGs in primary tumours of high and low EIF2AK3 expression
Pan-cancer analysis reveals differential PERK expression across tumour types and its potential as a therapeutic target. Shivam Kumar, et al. Discov Oncol. 2026 Dec;17(NA). PMC13136445, F8

A schematic representation of the key pathways commonly enriched in the DEGs in primary tumours of high and low EIF2AK3 expression. The top enriched pathways include: (1) Ras signalling, (2) PI3K signalling, (3) Rap-1 signalling, (4) cell cycle, (5) proteoglycans in cancer and focal adhesion, (6) ubiquitin-mediated proteolysis and (7) AGE-RAGE signalling. Arrows suggest the potential interactions between pathways
